EC 1.3.1.118: meromycolic acid enoyl-[acyl-carrier-protein] reductase (BRENDA) (part 3 of 3)

Protein in Mycobacterium tuberculosis H37Rv: inhA (P9WGR1) [Joshi 2018]; studied in [Jain 2021]
Substrates and products in Mycobacterium tuberculosis H37Rv: trans-2-dodecenoyl-CoA + NADH + H+ -> dodecanoyl-CoA + NAD+ [Joshi 2018, Jain 2021]

Protein in Mycolicibacterium smegmatis mc(2)155: inhA (P42829) [Vilcheze 2000]

Protein in Mycobacterium tuberculosis mc(2)155: studied in [Marrakchi 2000]

References:
[Joshi 2018] Joshi, S.; Dixit, S.; Basha, J.; Kulkarni, V.; Aminabhavi, T.; Nadagouda, M.; Lherbet, C. Pharmacophore mapping, molecular docking, chemical synthesis of some novel pyrrolyl benzamide derivatives and evaluation of their inhibitory activity against enoyl-ACP reductase (InhA) and Mycobacterium tuberculosis (2018), Bioorg. Chem., 81, 440-453 .
[Vilcheze 2000] Vilcheze, C.; Morbidoni, H.; Weisbrod, T.; Iwamoto, H.; Kuo, M.; Sacchettini, J.; Jacobs Jr., W. Inactivation of the inhA-encoded fatty acid synthase II (FASII) enoyl-acyl carrier protein reductase induces accumulation of the FASI end products and cell lysis of Mycobacterium smegmatis (2000), J. Bacteriol., 182, 4059-4067 .
[Marrakchi 2000] Marrakchi, H.; Laneelle, G.; Quemard, A. InhA, a target of the antituberculous drug isoniazid, is involved in a mycobacterial fatty acid elongation system, FAS-II (2000), Microbiology, 146, 289-296 .
[Jain 2021] Jain, S.; Sharma, S.; Sen, D.; Pandya, S. Enoyl-acyl carrier protein reductase (INHA) A remarkable target to exterminate tuberculosis (2021), Anti-Infect. Agents, 19, 252-266 .